Premithramycin A2' (cpd09138) in ModelSEED biochemistry

formula C33H37O15, charge -1, mass 673.0; SMILES CO[C@@H]1C([O-])=C(C(C)=O)C(=O)[C@@]2(O[C@H]3C[C@@H](O[C@H]4C[C@@H](O)[C@@H](O)[C@@H](C)O4)[C@H](O)[C@@H](C)O3)C(=O)c3c(cc4cc(O)cc(O)c4c3O)C[C@@H]12; InChIKey FANJWAKCIVIYMP-JYVXNHNOSA-M

Synonyms: premithramycin A2

KEGG C12385; MetaCyc CPD-14347

Formed in:
- Premithramycin A1 + dTDP-beta-D-oliose <=> H+ + dTDP + Premithramycin A2' (rxn04549, EC 2.4.1.-)
- H2O [inside] + ATP [inside] + Premithramycin A2' [inside] => ADP [inside] + Phosphate [inside] + H+ [inside] + Premithramycin A2' [outside] (rxn18836, EC 3.6.3.44)
Consumed in:
- Premithramycin A2' + dTDP-beta-D-mycarose <=> H+ + dTDP + Premithramycin A3 (rxn04550, EC 2.4.1.-)